EGLN1 (egl-9 family hypoxia inducible factor 1)
Homo sapiens, CollecTRI2

Regulator class: candidate transcription cofactor
Content: signed links from curated resources and from text mining of abstracts (ExTRI2); counts in brackets are statements of an increase or a decrease

Activated targets (48):
- NCF1 (neutrophil cytosolic factor 1): ExTRI2; PMID 32715763
- SP7 (Sp7 transcription factor): ExTRI2 (2 up, 1 down); PMID 21467157, 24753072, 27775044
- IL1B (interleukin 1 beta): ExTRI2; PMID 36064857
- CAV1 (caveolin 1): ExTRI2 (2 up, 0 down); PMID 35798360
- LCN2 (lipocalin 2): ExTRI2; PMID 34103333
- HSD3B1 (hydroxy-delta-5-steroid dehydrogenase, 3 beta- and steroid delta-isomerase 1): ExTRI2; PMID 35536859
- CDH1 (cadherin 1): ExTRI2; PMID 31838134
- CYP3A4 (cytochrome P450 family 3 subfamily A member 4): ExTRI2; PMID 33087449
- ACTA1 (actin alpha 1, skeletal muscle): ExTRI2; PMID 26323721
- ADAMTS5 (ADAM metallopeptidase with thrombospondin type 1 motif 5): ExTRI2; PMID 25635047
- CYBB (cytochrome b-245 beta chain): ExTRI2; PMID 32715763
- APLN (apelin): ExTRI2; PMID 23775121
- LIPE (lipase E, hormone sensitive type): ExTRI2; PMID 25377876
- TNF (tumor necrosis factor): ExTRI2 (2 up, 0 down); PMID 19762779, 25546437
- PLN (phospholamban): ExTRI2; PMID 26075818
- FOXM1 (forkhead box M1): ExTRI2; PMID 33804745
- TRPA1 (transient receptor potential cation channel subfamily A member 1): ExTRI2; PMID 26983498
- ACAN (aggrecan): ExTRI2; PMID 25635047
- HMOX1 (heme oxygenase 1): ExTRI2; PMID 32715763
- HELLS (helicase, lymphoid specific): ExTRI2 (3 up, 0 down); PMID 28900510
- SPP1 (secreted phosphoprotein 1): ExTRI2; PMID 23225569
- PFKFB3 (6-phosphofructo-2-kinase/fructose-2,6-biphosphatase 3): ExTRI2; PMID 34346780
- SDC4 (syndecan 4): ExTRI2; PMID 25635047, 24558194
- COXFA4L2 (cytochrome c oxidase hypoxia associated subunit FA4L2): ExTRI2; PMID 35929074
- CXCL8 (C-X-C motif chemokine ligand 8): ExTRI2; PMID 17082639
- HAVCR1 (hepatitis A virus cellular receptor 1): ExTRI2; PMID 34103333
- POSTN (periostin): ExTRI2; PMID 26323721
- SLC16A3 (solute carrier family 16 member 3): ExTRI2; PMID 26452676
- CDKN1A (cyclin dependent kinase inhibitor 1A): ExTRI2; PMID 21792862
- ICAM1 (intercellular adhesion molecule 1): ExTRI2; PMID 25546437
- UCP1 (uncoupling protein 1): ExTRI2 (2 up, 0 down); PMID 37279828
- ADM (adrenomedullin): ExTRI2; PMID 20185832
- PNMT (phenylethanolamine N-methyltransferase): ExTRI2; PMID 34480587
- CYP1A2 (cytochrome P450 family 1 subfamily A member 2): ExTRI2; PMID 33087449
- PNPLA2 (patatin like domain 2, triacylglycerol lipase): ExTRI2 (2 up, 0 down); PMID 25377876
- APLNR (apelin receptor): ExTRI2; PMID 23775121
- HAMP (hepcidin antimicrobial peptide): ExTRI2; PMID 35538889, 24581673
- MYD88 (MYD88 innate immune signal transduction adaptor): ExTRI2; PMID 25546437
- HNF4A (hepatocyte nuclear factor 4 alpha): ExTRI2 (2 up, 0 down); PMID 26624507
- NOS3 (nitric oxide synthase 3): ExTRI2; PMID 23775121
- ANGPT2 (angiopoietin 2): ExTRI2; PMID 30036883
- ZHX2 (zinc fingers and homeoboxes 2): ExTRI2; PMID 31852247
- CYP2B6 (cytochrome P450 family 2 subfamily B member 6): ExTRI2; PMID 33087449
- MMP3 (matrix metallopeptidase 3): ExTRI2; PMID 25635047
- AGTRAP (angiotensin II receptor associated protein): ExTRI2 (3 up, 0 down); PMID 21825224, 32715763
- CDH2 (cadherin 2): ExTRI2; PMID 31838134
- MMP13 (matrix metallopeptidase 13): ExTRI2; PMID 25635047
- EPOR (erythropoietin receptor): ExTRI2; PMID 29534684

Repressed targets (62):
- AARS2 (alanyl-tRNA synthetase 2, mitochondrial): ExTRI2; PMID 38163844
- ACP5 (acid phosphatase 5, tartrate resistant): ExTRI2; PMID 28418093
- ADIPOQ (adiponectin, C1Q and collagen domain containing): ExTRI2; PMID 23630130
- ALPP (alkaline phosphatase, placental): ExTRI2; PMID 33988258
- AREG (amphiregulin): ExTRI2; PMID 20856199
- ASS1 (argininosuccinate synthase 1): ExTRI2; PMID 28883660
- ATP13A2 (ATPase cation transporting 13A2): ExTRI2, GOA (1 up, 1 down); PMID 26818499
- AURKA (aurora kinase A): ExTRI2; PMID 18562694
- BNIP3 (BCL2 interacting protein 3): ExTRI2; PMID 25394489
- CCNA2 (cyclin A2): ExTRI2 (1 up, 2 down); PMID 19304911, 20978146
- CCND1 (cyclin D1): ExTRI2 (0 up, 3 down); PMID 31852247, 21792862, 31838134
- CDC25A (cell division cycle 25A): ExTRI2; PMID 20978146
- CDH5 (cadherin 5): ExTRI2 (0 up, 2 down); PMID 30339838
- CDK2 (cyclin dependent kinase 2): ExTRI2; PMID 20978146
- CDK4 (cyclin dependent kinase 4): ExTRI2; PMID 31838134
- CTNNB1 (catenin beta 1): ExTRI2; PMID 35758926
- CXCL12 (C-X-C motif chemokine ligand 12): ExTRI2; PMID 27143681
- CXCR4 (C-X-C motif chemokine receptor 4): ExTRI2; PMID 30677555
- EEF2 (eukaryotic translation elongation factor 2): ExTRI2; PMID 22308030
- EGLN2 (egl-9 family hypoxia inducible factor 2): ExTRI2 (0 up, 2 down); PMID 32715763
- EGLN3 (egl-9 family hypoxia inducible factor 3): ExTRI2 (1 up, 1 down); PMID 34571849, 23264599, 28349987
- EPAS1 (endothelial PAS domain protein 1): ExTRI2 (1 up, 11 down); PMID 32715763, 26868537, 28266128, 38036336, 31853455, 27775044, 37154013, 26337139 and 5 more
- EPO (erythropoietin): ExTRI2 (4 up, 23 down); PMID 20400342, 27770548, 26054543, 18096761, 22933585, 26624507, 27683416, 27325674 and 20 more
- EREG (epiregulin): ExTRI2; PMID 36509284
- FASN (fatty acid synthase): ExTRI2; PMID 26951539
- FGF2 (fibroblast growth factor 2): ExTRI2 (0 up, 2 down); PMID 18500250, 21627711
- FGF23 (fibroblast growth factor 23): ExTRI2 (1 up, 2 down); PMID 36650133
- FLNA (filamin A): ExTRI2; PMID 26972007
- FMO1 (flavin containing dimethylaniline monoxygenase 1): ExTRI2; PMID 37867412
- GCLC (glutamate-cysteine ligase catalytic subunit): ExTRI2; PMID 30802717
- GPX4 (glutathione peroxidase 4): ExTRI2; PMID 37154013
- HEY2 (hes related family bHLH transcription factor with YRPW motif 2): ExTRI2; PMID 34919895
- HIF1A (hypoxia inducible factor 1 subunit alpha): ExTRI2 (10 up, 70 down); PMID 32715763, 23088526, 16157596, 24376825, 28725215, 26676934, 35159204, 21627711 and 80 more
- HK2 (hexokinase 2): ExTRI2; PMID 37975227
- IFNG (interferon gamma): ExTRI2; PMID 35192456
- KMT2A (lysine methyltransferase 2A): ExTRI2; PMID 23129768
- MKI67 (marker of proliferation Ki-67): ExTRI2; PMID 31838134
- MMP2 (matrix metallopeptidase 2): ExTRI2; PMID 31852247
- MMP9 (matrix metallopeptidase 9): ExTRI2; PMID 31852247
- MYC (MYC proto-oncogene, bHLH transcription factor): ExTRI2; PMID 31852247
- NAMPT (nicotinamide phosphoribosyltransferase): ExTRI2; PMID 32142369
- NDRG3 (NDRG family member 3): ExTRI2 (0 up, 2 down); PMID 25936780, 25892225
- NOS2 (nitric oxide synthase 2): ExTRI2; PMID 16306444
- NOTCH3 (notch receptor 3): ExTRI2 (0 up, 3 down); PMID 26868537, 27613846, 28266128
- NPPA (natriuretic peptide A): ExTRI2; PMID 30036883
- PCNA (proliferating cell nuclear antigen): ExTRI2; PMID 27919930
- PPP2R2A (protein phosphatase 2 regulatory subunit Balpha): ExTRI2 (0 up, 3 down); PMID 28329677
- PTGER1 (prostaglandin E receptor 1): ExTRI2; PMID 19277991
- RHOA (ras homolog family member A): ExTRI2; PMID 25675298
- S100A4 (S100 calcium binding protein A4): ExTRI2; PMID 28266128
- SLC2A1 (solute carrier family 2 member 1): ExTRI2; PMID 37975227
- SOX9 (SRY-box transcription factor 9): ExTRI2; PMID 20404338
- STC1 (stanniocalcin 1): ExTRI2 (1 up, 1 down); PMID 19628018
- SYP (synaptophysin): ExTRI2; PMID 27800509
- TEK (TEK receptor tyrosine kinase): ExTRI2 (1 up, 1 down); PMID 23775121, 23616286
- TGFB1 (transforming growth factor beta 1): ExTRI2 (2 up, 3 down); PMID 32715763, 27613846, 22354010, 28266128, 30036883
- TIMP1 (TIMP metallopeptidase inhibitor 1): ExTRI2; PMID 29158549
- TP53 (tumor protein p53): ExTRI2 (0 up, 2 down); PMID 35517429, 31852247
- VEGFA (vascular endothelial growth factor A): ExTRI2 (5 up, 29 down); PMID 26681021, 17646578, 28725215, 25010988, 18500250, 24376825, 26949511, 31469589 and 15 more
- VEGFB (vascular endothelial growth factor B): ExTRI2; PMID 27775044
- VIM (vimentin): ExTRI2 (0 up, 2 down); PMID 31852247, 31838134
- VWF (von Willebrand factor): ExTRI2; PMID 26047609

Targets with no sign in the literature, given a positive sign by the database's default rules (10):
- STAR (steroidogenic acute regulatory protein): ExTRI2; PMID 34871543
- SERPINE1 (serpin family E member 1): ExTRI2; PMID 22103403
- BRD4 (bromodomain containing 4): ExTRI2; PMID 31239290
- YAP1 (Yes1 associated transcriptional regulator): ExTRI2; PMID 35937460
- ISYNA1 (inositol-3-phosphate synthase 1): ExTRI2; PMID 32886165
- TNFRSF11B (TNF receptor superfamily member 11b): ExTRI2; PMID 25846796
- IREB2 (iron responsive element binding protein 2): ExTRI2; PMID 32377332
- C1QA (complement C1q A chain): ExTRI2; PMID 28506759
- SOST (sclerostin): ExTRI2; PMID 29967369
- RIPK1 (receptor interacting serine/threonine kinase 1): ExTRI2; PMID 37400498
